Organism: Pelotomaculum thermopropionicum (strain DSM 13744 / JCM 10971 / SI)

Member: Lipoprotein signal peptidase, gene lspA (PTH_1819), UniProt A5D178, EC 3.4.23.36
  Release of signal peptides from bacterial membrane prolipoproteins. Hydrolyzes -Xaa-Yaa-Zaa-|-(S,diacylglyceryl)Cys-, in which Xaa is hydrophobic (preferably Leu), and Yaa (Ala or Ser) and Zaa (Gly or Ala) have small, neutral side chains.
  Location: Cell membrane; Multi-pass membrane protein
  Function: This protein specifically catalyzes the removal of signal peptides from prolipoproteins.
  Evidence for the pathway: by sequence model

Pathway: lipoprotein biosynthesis (signal peptide cleavage) (protein modification) in Pelotomaculum thermopropionicum (strain DSM 13744 / JCM 10971 / SI).
